ACY3 (Homo sapiens): relations recorded in Comparative Toxicogenomics Database
Pathway Commons computed the links between genes from records about chemicals. Many just mean that two genes share a chemical or a treatment in the cited papers.

ACY3 has its expression controlled by PPARA [PMID 19710929].
ACY3 is affected by BKM120 [PMID 36139627]; N(alpha)-methyl-L-tryptophan [PMID 31054353]; Resveratrol [PMID 23557933]; atrazine [PMID 22378314, 25929836]; benzo[a]pyrene [PMID 27901495, 32234424]; bisphenol A [PMID 31601247]; cadmium atom [PMID 35301059]; cyclosporin A [PMID 20106945]; naphthoquinone [PMID 23811387]; paracetamol [PMID 26690555, 29067470, 33387578]; pirinixic acid [PMID 19710929]; silicon dioxide [PMID 25895662]; sotorasib [PMID 36139627]; trametinib [PMID 36139627]; urethane [PMID 28818685]; valproic acid [PMID 29154799].